Pathway figure: Three levels of cancer-specific infection spread for paramyxoviruses
Paper: Oncolysis by paramyxoviruses: multiple mechanisms contribute to therapeutic efficiency. Olga V Matveeva, et al. Mol Ther Oncolytics. 2015;2:15011. PMC4667958, F1
Possible Homo sapiens genes, matched automatically to the figure's text: FUT3, ERVK-8, ERVK-10, ERVK-9, ERVK-21, ERVK-18, ERVK-25, ERVK-24, ERVK-19, CBLIF, GNPTAB

Caption: Three levels of cancer-specific infection spread for paramyxoviruses. (1) First level of virus specificity for cancer cells is related to overexpression of specific receptors for paramyxoviruses. Sialic acids residues in a form of sialoglycoproteins serve as receptors for NDV, mumps, and SeV. These sialoglycoproteins are frequently overexpressed in malignant cells. CD46 and nectin 4 serve as natural receptors for attenuated strain of MV, and they are also frequently overexpressed in malignant cells. (2) Second level of virus specificity is related to cancer cells’ specific proteases. The replication cycles of paramyxoviruses require protease cleavage of viral glycoproteins for productive cell enter. Desirable proteases for oncolytic viruses that can activate them are expressed preferentially by cancer cells. For example, matrix metalloproteinases are overexpressed in almost all human cancer cells. (3) Third level of virus specificity is related to cancer cells’ specific genetic defects that allow viral replication. During the process of malignization, a cancer cell accumulates many genetic changes. Along with mutations that promote accelerated proliferation and invasion, many cancerous cells are losing abilities to produce interferon (IFN) and to respond to IFN by apoptotic pathway induction. Such abnormalities make these cells highly susceptible to viral infection. So, oncolytic paramyxoviruses due to abundance of cancer-specific receptors and due to cancer-specific genetic defects are more likely spreading among malignant cells rather than among normal cells.
